Curated chemical-gene interactions, Comparative Toxicogenomics Database
Organism: Bos taurus

The compound results in increased expression of mRNA:
- OXT, PAM (PMID 19383538)

The compound results in increased secretion of protein:
- OXT (PMID 16967098)

Effects on cell and tissue processes:
- the compound inhibits the reaction [FSHB protein affects cellular calcium ion homeostasis], in Ovary, Granulosa Cells, Cells, Cultured (PMID 24195274)
- the compound inhibits the reaction [LHB protein affects cellular calcium ion homeostasis], in Ovary, Corpus Luteum, Luteal Cells, Cells, Cultured (PMID 24195274)

Compound: aroclor 1248 (MeSH C028617)
